Operon: ydeA
Species: Escherichia coli K-12 MG1655
Database: RegulonDB 14.5
Location: 1617028-1618218, forward strand
Promoter sequences: the transcription start is the capital letter

Genes in order:
1. ydeA (b1528): putative exporter YdeA

Transcription units:
- ydeA, from promoter ydeAp, start -73 from ydeA, sequence ctctctgacgcgtgaaagaatcagcgtcagagaaacggaaaacgcgatccagatcacaaaTgcattgtattcacatcatta; repressed by ArcA-phosphorylated. Unrated evidence.
